Organism: Homo sapiens

Complexes listed under this subunit:
- CBFA2T3/ZNF651: CBFA2T3, [this subunit] [SIGNOR]

Subunit: ZBTB47